One subsystem of Recon 2, a genome-scale metabolic model of Homo sapiens, version 2.04: 869 reactions and 91 genes (part 4 of 5).

reaction | equation | compartment | EC | gene rule | PMID
Beta oxidation of long chain fatty acid | Nicotinamide adenine dinucleotide + Coenzyme A + O2 + Water + tetracosatetraenoyl coenzyme A → proton + Nicotinamide adenine dinucleotide - reduced + Acetyl-CoA + Hydrogen peroxide + adrenyl coenzyme A | peroxisome | 4.2.1.74 | (ACOX1 and HSD17B4 and ACAA1) or (ACOX1 and ACAA1 and EHHADH) or (ACAA1 and ACOX1 and EHHADH) or (HSD17B4 and ACAA1 and ACOX1) | -
Beta oxidation of long chain fatty acid | Nicotinamide adenine dinucleotide + Coenzyme A + O2 + Water + adrenyl coenzyme A → proton + Nicotinamide adenine dinucleotide - reduced + Acetyl-CoA + Hydrogen peroxide + arachidonoyl-CoA(4-) | peroxisome | 4.2.1.74 | (HSD17B4 and ACAA1 and ACOX1) or (ACOX1 and ACAA1 and EHHADH) or (ACAA1 and ACOX1 and EHHADH) or (ACOX1 and HSD17B4 and ACAA1) | -
Palmitoyl-CoA:L-carnitine O-palmitoyltransferase Fatty acid metabolism EC:2.3.1.21 | arachidonoyl-CoA(4-) + L-Carnitine → Coenzyme A + C20:4 carnitine | peroxisome | 2.3.1.21 | CPT1A and CPT2 | 1735445, 1988962, 2355017, 6361812, 7892212
RE2985 | O2 + arachidonoyl-CoA(4-) → Hydrogen peroxide + 2-trans-cis,cis,cis,cis-4,8,11,14-eicosapentaenoyl-CoA | peroxisome | 1.3.3.6 | (ACOX3) or (ACOX2) or (ACOX1) | 10407780, 7775433
RE2995 | 2-trans-cis,cis,cis,cis-4,8,11,14-eicosapentaenoyl-CoA ⇌ trans-3-cis-5,8,11,14-eicosapentaenoyl-CoA | peroxisome | 5.3.3.8 | (ECI2) or (EHHADH) or (ECH1) | 10407780, 7775433
RE2996 | proton + Nicotinamide adenine dinucleotide phosphate - reduced + 2-trans-cis,cis,cis,cis-4,8,11,14-eicosapentaenoyl-CoA ⇌ Nicotinamide adenine dinucleotide phosphate + trans-3-cis-8,11,14-eicosatetraenoyl-CoA | peroxisome | 1.3.1.34 | DECR2 | 10407780, 7775433
RE3002 | trans-2-cis,cis,cis-8,11,14-eicosatetraenoyl-CoA ⇌ trans-3-cis-8,11,14-eicosatetraenoyl-CoA | peroxisome | 5.3.3.8 | (ECI2) or (EHHADH) | 10407780, 7775433
peroxisomal acyl-CoA thioesterase | Water + adrenyl coenzyme A → proton + Coenzyme A + adrenic acid | peroxisome | 3.1.2.- | ACOT2 | 10944470
Beta oxidation of long chain fatty acid | Nicotinamide adenine dinucleotide + Coenzyme A + O2 + Water + tetracosapentaenoyl coenzyme A, n-3 → proton + Nicotinamide adenine dinucleotide - reduced + Acetyl-CoA + Hydrogen peroxide + clupanodonyl CoA | peroxisome | 4.2.1.74 | (HSD17B4 and ACAA1 and ACOX1) or (ACAA1 and ACOX1 and EHHADH) or (ACOX1 and ACAA1 and EHHADH) or (ACOX1 and HSD17B4 and ACAA1) | -
Beta oxidation of long chain fatty acid | Nicotinamide adenine dinucleotide + Coenzyme A + O2 + Water + tetracosapentaenoyl coenzyme A, n-6 → proton + Nicotinamide adenine dinucleotide - reduced + Acetyl-CoA + Hydrogen peroxide + docosa-4,7,10,13,16-pentaenoyl coenzyme A | peroxisome | 4.2.1.74 | (HSD17B4 and ACAA1 and ACOX1) or (ACOX1 and HSD17B4 and ACAA1) or (ACAA1 and ACOX1 and EHHADH) or (ACOX1 and ACAA1 and EHHADH) | -
Beta oxidation of long chain fatty acid | 2 Nicotinamide adenine dinucleotide + 2 Coenzyme A + 2 Water + docosa-4,7,10,13,16-pentaenoyl coenzyme A → 2 proton + 2 Nicotinamide adenine dinucleotide - reduced + 2 Acetyl-CoA + gamma-linolenoyl-CoA(4-) | peroxisome | 4.2.1.74 | (HSD17B4 and ACAA1 and ACOX1) or (ACOX1 and ACAA1 and EHHADH) or (ACOX1 and HSD17B4 and ACAA1) or (ACAA1 and ACOX1 and EHHADH) | -
Beta oxidation of long chain fatty acid | Nicotinamide adenine dinucleotide + Coenzyme A + O2 + Water + docosa-4,7,10,13,16-pentaenoyl coenzyme A → proton + Nicotinamide adenine dinucleotide - reduced + Acetyl-CoA + Hydrogen peroxide + timnodonyl coenzyme A | peroxisome | 4.2.1.74 | (ACOX1 and HSD17B4 and ACAA1) or (ACAA1 and ACOX1 and EHHADH) or (ACOX1 and ACAA1 and EHHADH) or (HSD17B4 and ACAA1 and ACOX1) | -
Beta oxidation of long chain fatty acid | Nicotinamide adenine dinucleotide + Coenzyme A + Water + timnodonyl coenzyme A → proton + Nicotinamide adenine dinucleotide - reduced + Acetyl-CoA + stearidonyl coenzyme A | peroxisome | 4.2.1.74 | (ACAA1 and ACOX1 and EHHADH) or (ACOX1 and HSD17B4 and ACAA1) or (ACOX1 and ACAA1 and EHHADH) or (HSD17B4 and ACAA1 and ACOX1) | -
Beta oxidation of long chain fatty acid | 5 Nicotinamide adenine dinucleotide + 5 Coenzyme A + O2 + 5 Water + stearidonyl coenzyme A → 5 proton + 5 Nicotinamide adenine dinucleotide - reduced + 5 Acetyl-CoA + Octanoyl-CoA (n-C8:0CoA) + Hydrogen peroxide | peroxisome | 4.2.1.74 | (ACOX1 and HSD17B4 and ACAA1) or (ACAA1 and ACOX1 and EHHADH) or (ACOX1 and ACAA1 and EHHADH) or (HSD17B4 and ACAA1 and ACOX1) | -
fatty acid beta oxidation(C18:4-->C16:4)x | Nicotinamide adenine dinucleotide + Coenzyme A + O2 + Water + stearidonyl coenzyme A → proton + Nicotinamide adenine dinucleotide - reduced + Acetyl-CoA + Hydrogen peroxide + 4,7,10,13-hexadecatetraenoylcoa | peroxisome | - | ACOX1 and EHHADH and HSD17B4 and ACAA1 | 20558530
fatty acid beta oxidation(C16:4-->C16:5)x | O2 + 4,7,10,13-hexadecatetraenoylcoa → Hydrogen peroxide + 2,4,7,10,13-hexadecapentaenoylcoa | peroxisome | - | ACOX1 | 18536048, 17458872
fatty acid beta oxidation(C16:5-->C16:4)x | proton + Nicotinamide adenine dinucleotide phosphate - reduced + 2,4,7,10,13-hexadecapentaenoylcoa → Nicotinamide adenine dinucleotide phosphate + 3,7,10,13-hexadecatetraenoylcoa | peroxisome | - | DECR2 | 11514237
isomerization(C16:4)x | 3,7,10,13-hexadecatetraenoylcoa → 2,7,10,13-hexadecatetraenoylcoa | peroxisome | - | EHHADH or ECI2 | 2303409, 10419495
fatty acid beta oxidation(C16:4-->C14:3)x | Nicotinamide adenine dinucleotide + Coenzyme A + Water + 2,7,10,13-hexadecatetraenoylcoa → proton + Nicotinamide adenine dinucleotide - reduced + Acetyl-CoA + 5,8,11-tetradecatrienoylcoa | peroxisome | - | EHHADH and HSD17B4 and ACAA1 | 7876265, 20558530
fatty acid beta oxidation(C14:3-->C12:3)x | Nicotinamide adenine dinucleotide + Coenzyme A + O2 + Water + 5,8,11-tetradecatrienoylcoa → proton + Nicotinamide adenine dinucleotide - reduced + Acetyl-CoA + Hydrogen peroxide + 3,6,9-dodecatrienoylcoa | peroxisome | - | ACOX1 and EHHADH and HSD17B4 and ACAA1 | 20558530
isomerization(C12:3)x | 3,6,9-dodecatrienoylcoa → 2,6,9-dodecatrienoylcoa | peroxisome | - | EHHADH or ECI2 | 2303409, 10419495
fatty acid beta oxidation(C12:3-->C10:2)x | Nicotinamide adenine dinucleotide + Coenzyme A + Water + 2,6,9-dodecatrienoylcoa → proton + Nicotinamide adenine dinucleotide - reduced + Acetyl-CoA + 4,7-decadienoylcoa | peroxisome | - | EHHADH and HSD17B4 and ACAA1 | 20558530, 20064629
fatty acid beta oxidation(C10:2-->C10:3)x | O2 + 4,7-decadienoylcoa → Hydrogen peroxide + 2,4,7-decatrienoylcoa | peroxisome | - | ACOX1 | 18536048, 17458872
fatty acid beta oxidation(C10:3-->C10:2)x | proton + Nicotinamide adenine dinucleotide phosphate - reduced + 2,4,7-decatrienoylcoa → Nicotinamide adenine dinucleotide phosphate + 3,7-decadienoylcoa | peroxisome | - | DECR2 | 11514237
isomerization(C10:2)x | 3,7-decadienoylcoa → 2,7-decadienoylcoa | peroxisome | - | EHHADH or ECI2 | 2303409, 10419495
fatty acid beta oxidation(C10:2-->C8:1)x | Nicotinamide adenine dinucleotide + Coenzyme A + Water + 2,7-decadienoylcoa → proton + Nicotinamide adenine dinucleotide - reduced + Acetyl-CoA + 5-octenoylcoa | peroxisome | - | EHHADH and HSD17B4 and ACAA1 | 20558530
fatty acid beta oxidation(C8:1-->C6:1)x | Nicotinamide adenine dinucleotide + Coenzyme A + O2 + Water + 5-octenoylcoa → proton + Nicotinamide adenine dinucleotide - reduced + Acetyl-CoA + Hydrogen peroxide + 3-hexenoylcoa | peroxisome | - | ACOX1 and EHHADH and HSD17B4 and ACAA1 | 20558530
isomerization(C6:1)x | 3-hexenoylcoa → trans-Hex-2-enoyl-CoA | peroxisome | - | EHHADH or ECI2 | 2303409, 10419495
fatty acid beta oxidation(C6:1-->C4:0)x | Nicotinamide adenine dinucleotide + Coenzyme A + Water + trans-Hex-2-enoyl-CoA → proton + Nicotinamide adenine dinucleotide - reduced + Acetyl-CoA + Butanoyl-CoA | peroxisome | - | EHHADH and HSD17B4 and ACAA1 | 20064629
fatty acid beta oxidation(C22:5-->C22:6)x | O2 + docosa-4,7,10,13,16-pentaenoyl coenzyme A → Hydrogen peroxide + 2,4,7,10,13,16-docosahexenoylcoa | peroxisome | - | ACOX1 | 18536048, 17458872
fatty acid beta oxidation(C22:6-->C22:5)x | proton + Nicotinamide adenine dinucleotide phosphate - reduced + 2,4,7,10,13,16-docosahexenoylcoa → Nicotinamide adenine dinucleotide phosphate + 3,7,10,13,16-docosapentenoylcoa | peroxisome | - | DECR2 | 11514237
isomerization(C22:5)x | 3,7,10,13,16-docosapentenoylcoa → 2,7,10,13,16-docosapentenoylcoa | peroxisome | - | EHHADH or ECI2 | 2303409, 10419495
fatty acid beta oxidation(C22:5-->C20:4)x | Nicotinamide adenine dinucleotide + Coenzyme A + Water + 2,7,10,13,16-docosapentenoylcoa → proton + Nicotinamide adenine dinucleotide - reduced + Acetyl-CoA + 5,8,11,14-eicosatetraenoylcoa | peroxisome | - | EHHADH and HSD17B4 and ACAA1 | 20064629
fatty acid beta oxidation(C20:4-->C20:5)x | O2 + 5,8,11,14-eicosatetraenoylcoa → Hydrogen peroxide + 2,5,8,11,14-eicosapentaenoylcoa | peroxisome | - | ACOX1 | 18536048, 17458872
fatty acid beta oxidation(C20:5-->C18:4)x | Nicotinamide adenine dinucleotide + Coenzyme A + Water + 2,5,8,11,14-eicosapentaenoylcoa → proton + Nicotinamide adenine dinucleotide - reduced + Acetyl-CoA + 3,6,9,12-octadecatetraenoylcoa | peroxisome | - | EHHADH and HSD17B4 and ACAA1 | 20064629
isomerization(C18:4)x | 3,6,9,12-octadecatetraenoylcoa → 2,6,9,12-octadecatetraenoylcoa | peroxisome | - | EHHADH or ECI2 | 2303409, 10419495
fatty acid beta oxidation(C18:4-->C16:3)x | Nicotinamide adenine dinucleotide + Coenzyme A + Water + 2,6,9,12-octadecatetraenoylcoa → proton + Nicotinamide adenine dinucleotide - reduced + Acetyl-CoA + 4,7,10-hexadecatrienoylcoa | peroxisome | - | EHHADH and HSD17B4 and ACAA1 | 20064629
fatty acid beta oxidation(C16:3-->C16:4)x | O2 + 4,7,10-hexadecatrienoylcoa → Hydrogen peroxide + 2,4,7,10-hexadecatetraenoylcoa | peroxisome | - | ACOX1 | 18536048, 17458872
fatty acid beta oxidation(C16:4-->C16:3)x | proton + Nicotinamide adenine dinucleotide phosphate - reduced + 2,4,7,10-hexadecatetraenoylcoa → Nicotinamide adenine dinucleotide phosphate + 3,7,10-hexadecatrienoylcoa | peroxisome | - | DECR2 | 11514237
isomerization(C16:3)x | 3,7,10-hexadecatrienoylcoa → 2,7,10-hexadecatrienoylcoa | peroxisome | - | EHHADH or ECI2 | 2303409, 10419495
fatty acid beta oxidation(C16:3-->C14:2)x | Nicotinamide adenine dinucleotide + Coenzyme A + Water + 2,7,10-hexadecatrienoylcoa → proton + Nicotinamide adenine dinucleotide - reduced + Acetyl-CoA + 5,8-tetradecadienoylcoa | peroxisome | - | EHHADH and HSD17B4 and ACAA1 | 20558530
fatty acid beta oxidation(C14:2-->C12:2)x | Nicotinamide adenine dinucleotide + Coenzyme A + O2 + Water + 5,8-tetradecadienoylcoa → proton + Nicotinamide adenine dinucleotide - reduced + Acetyl-CoA + Hydrogen peroxide + 3,6-dodecadienoylcoa | peroxisome | - | ACOX1 and EHHADH and HSD17B4 and ACAA1 | 20558530
isomerization(C12:2)x | 3,6-dodecadienoylcoa → 2,6-dodecadienoylcoa | peroxisome | - | EHHADH or ECI2 | 2303409, 10419495
fatty acid beta oxidation(C12:2-->C10:1)x | Nicotinamide adenine dinucleotide + Coenzyme A + Water + 2,6-dodecadienoylcoa → proton + Nicotinamide adenine dinucleotide - reduced + Acetyl-CoA + 4-decenoylcoa | peroxisome | - | EHHADH and HSD17B4 and ACAA1 | 20558530
fatty acid beta oxidation(C10:1-->C10:2)x | O2 + 4-decenoylcoa → Hydrogen peroxide + 2,4-decadienoylcoa | peroxisome | - | ACOX1 | 18536048, 17458872
fatty acid beta oxidation(C10:2-->C10:1)x | proton + Nicotinamide adenine dinucleotide phosphate - reduced + 2,4-decadienoylcoa → Nicotinamide adenine dinucleotide phosphate + 3-decenoylcoa | peroxisome | - | DECR2 | 11514237
isomerization(C10:1)x | 3-decenoylcoa → trans-Dec-2-enoyl-CoA | peroxisome | - | EHHADH or ECI2 | 2303409, 10419495
fatty acid beta oxidation(C10:1-->C8:0)x | Nicotinamide adenine dinucleotide + Coenzyme A + Water + trans-Dec-2-enoyl-CoA → proton + Nicotinamide adenine dinucleotide - reduced + Acetyl-CoA + Octanoyl-CoA (n-C8:0CoA) | peroxisome | - | EHHADH and HSD17B4 and ACAA1 | 20558530
Beta oxidation of long chain fatty acid | Nicotinamide adenine dinucleotide + Coenzyme A + O2 + Water + tetracosahexaenoyl coenzyme A → proton + Nicotinamide adenine dinucleotide - reduced + Acetyl-CoA + Hydrogen peroxide + cervonyl coenzyme A | peroxisome | 4.2.1.74 | (HSD17B4 and ACAA1 and ACOX1) or (ACOX1 and HSD17B4 and ACAA1) or (ACAA1 and ACOX1 and EHHADH) or (ACOX1 and ACAA1 and EHHADH) | -
Beta oxidation of long chain fatty acid | Nicotinamide adenine dinucleotide + Coenzyme A + Water + cervonyl coenzyme A → proton + Nicotinamide adenine dinucleotide - reduced + Acetyl-CoA + timnodonyl coenzyme A | peroxisome | 4.2.1.74 | (HSD17B4 and ACAA1 and ACOX1) or (ACOX1 and HSD17B4 and ACAA1) or (ACAA1 and ACOX1 and EHHADH) or (ACOX1 and ACAA1 and EHHADH) | -
Beta oxidation of long chain fatty acid | Nicotinamide adenine dinucleotide + Coenzyme A + O2 + Water + Hexacosanoyl-CoA (n-C26:0CoA) → proton + Nicotinamide adenine dinucleotide - reduced + Acetyl-CoA + Hydrogen peroxide + lignocericyl coenzyme A | peroxisome | 4.2.1.74 | (HSD17B4 and ACAA1 and ACOX1) or (ACOX1 and ACAA1 and EHHADH) or (ACOX1 and HSD17B4 and ACAA1) or (ACAA1 and ACOX1 and EHHADH) | -
Beta oxidation of long chain fatty acid | 2 Nicotinamide adenine dinucleotide + 2 Coenzyme A + 2 O2 + 2 Water + lignocericyl coenzyme A → 2 proton + 2 Nicotinamide adenine dinucleotide - reduced + 2 Acetyl-CoA + 2 Hydrogen peroxide + arachidyl coenzyme A | peroxisome | 4.2.1.74 | (ACOX1 and HSD17B4 and ACAA1) or (ACAA1 and ACOX1 and EHHADH) or (ACOX1 and ACAA1 and EHHADH) or (HSD17B4 and ACAA1 and ACOX1) | -
Beta oxidation of long chain fatty acid | Nicotinamide adenine dinucleotide + Coenzyme A + O2 + Water + arachidyl coenzyme A → proton + Nicotinamide adenine dinucleotide - reduced + Acetyl-CoA + Hydrogen peroxide + Stearoyl-CoA (n-C18:0CoA) | peroxisome | 4.2.1.74 | (HSD17B4 and ACAA1 and ACOX1) or (ACOX1 and ACAA1 and EHHADH) or (ACOX1 and HSD17B4 and ACAA1) or (ACAA1 and ACOX1 and EHHADH) | -
Beta oxidation of long chain fatty acid | Nicotinamide adenine dinucleotide + Coenzyme A + O2 + Water + Stearoyl-CoA (n-C18:0CoA) → proton + Nicotinamide adenine dinucleotide - reduced + Acetyl-CoA + Palmitoyl-CoA (n-C16:0CoA) + Hydrogen peroxide | peroxisome | 2.3.1.16 | (ACOX1 and HSD17B4 and ACAA1) or (ACOX1 and ACAA1 and EHHADH) or (ACAA1 and ACOX1 and EHHADH) or (HSD17B4 and ACAA1 and ACOX1) | -
Fatty acid beta oxidation(C24-->C22)x | Nicotinamide adenine dinucleotide + Coenzyme A + O2 + Water + lignocericyl coenzyme A → proton + Nicotinamide adenine dinucleotide - reduced + Acetyl-CoA + Hydrogen peroxide + docosanoylcoa | peroxisome | - | ACOX1 and EHHADH and HSD17B4 and ACAA1 | -
fatty acid beta oxidation(C22-->C20)x | Nicotinamide adenine dinucleotide + Coenzyme A + O2 + Water + docosanoylcoa → proton + Nicotinamide adenine dinucleotide - reduced + Acetyl-CoA + Hydrogen peroxide + arachidyl coenzyme A | peroxisome | - | ACOX1 and EHHADH and HSD17B4 and ACAA1 | 11124748
formyl coa hydrolase | Water + formyl-CoA(4-) → proton + Coenzyme A + Formate | cytosol | 3.1.2.10 | - | 11341778, 11591435
formate dehydrogenase | Nicotinamide adenine dinucleotide + Formate → Nicotinamide adenine dinucleotide - reduced + carbon dioxide | cytosol | 1.2.1.2 | ALDH1L1 | -
Lecithin-cholesterol acyltransferase | cholesterol + Phosphatidylcholine → lysophosphatidylcholine + cholesterol ester | extracellular space | 2.3.1.43 | LCAT | 11435418, 11966470
lipase, extracellular | Water + diglyceride → proton + monoacylglycerol 2 + R total | extracellular space | 3.1.1.3 | LIPC | 14630921
lipase, extracellular | Water + monoacylglycerol 2 → proton + Glycerol + R total 2 position | extracellular space | 3.1.1.23 | LIPC | 14630921
Palmitoyl-CoA hydrolase Fatty acid elongation in mitochondria EC:3.1.2.22 EC:3.1.2.2 | proton + Coenzyme A + arachidonate → Water + arachidonoyl-CoA(4-) | peroxisome | 3.1.2.22 | ACOT7 or ACOT2 or PPT1 or ACOT4 or ACOT1 or PPT2 | 10092594, 6151837
Palmitate:CoA ligase (AMP-forming) Fatty acid metabolism EC:6.2.1.3 | ATP + Coenzyme A + Hexadecanoate (n-C16:0) → AMP + Diphosphate + Palmitoyl-CoA (n-C16:0CoA) | endoplasmic reticulum | 6.2.1.3 | ACSL4 or ACSL3 or ACSBG2 or SLC27A2 or ACSL1 or ACSL6 or ACSL5 | 8584017
Palmitoyl-CoA:L-carnitine O-palmitoyltransferase Fatty acid metabolism EC:2.3.1.21 | L-Carnitine + Palmitoyl-CoA (n-C16:0CoA) ⇌ Coenzyme A + L-palmitoylcarnitine | endoplasmic reticulum | 2.3.1.21 | CPT1A and CPT2 | 1735445, 1988962, 2355017, 6361812, 7892212
Palmitoyl-CoA:L-carnitine O-palmitoyltransferase Fatty acid metabolism EC:2.3.1.21 | L-Carnitine + Malonyl-CoA → Coenzyme A + Malonyl-Carnitin | endoplasmic reticulum | 2.3.1.21 | CPT1A and CPT2 | 1735445, 1988962, 2355017, 6361812, 7892212 Closed in the default model.
Palmitoyl-CoA:L-carnitine O-palmitoyltransferase Fatty acid metabolism EC:2.3.1.21 | Coenzyme A + Malonyl-Carnitin → L-Carnitine + Malonyl-CoA | peroxisome | 2.3.1.21 | CPT1A and CPT2 | 1735445, 1988962, 2355017, 6361812, 7892212 Closed in the default model.
carnitine dimethyl nonanoyl transferase, revsible, peroxisomal | L-Carnitine + 4,8 dimethylnonanoyl-CoA ⇌ Coenzyme A + 4,8-dimethylnonanoyl carnitine | peroxisome | 2.3.1.7 | (CROT) or (CRAT) | 15464416, 7829107
carnitine O-aceyltransferase, peroxisomal | L-Carnitine + Propanoyl-CoA ⇌ Coenzyme A + propionyl-carnitine | peroxisome | 2.3.1.7 | CRAT | 7654220, 7829107
transport into the cytosol from peroxisome (carnitine) | propionyl-carnitine [peroxisome] → propionyl-carnitine [cytosol] | several | - | - | 7654220
transport into the mitochondria from cytosol (carnitine) | propionyl-carnitine [cytosol] → propionyl-carnitine [mitochondrion] | several | - | SLC25A20 | 7654220
Palmitoyl-CoA:L-carnitine O-palmitoyltransferase Fatty acid metabolism EC:2.3.1.21 | L-Carnitine + linoleic coenzyme A → Coenzyme A + linoleic-Carnitine | peroxisome | 2.3.1.21 | CPT1A and CPT2 | 1735445, 1988962, 2355017, 6361812, 7892212 Closed in the default model.
production of adipoyl carnitine | L-Carnitine + adipoylcoa ⇌ Coenzyme A + adipoyl carnitine | peroxisome | - | CROT | 15060085, 20560540
transport of adipoyl carnitine into cytosol | adipoyl carnitine [peroxisome] ⇌ adipoyl carnitine [cytosol] | several | - | SLC25A20 | -
production of adipoylcarnitine | L-Carnitine + adipoylcoa ⇌ Coenzyme A + adipoyl carnitine | cytosol | - | CPT1A or CPT1B or CPT1C | -
transport of adipoyl carnitine into the extra cellular fluid | adipoyl carnitine [cytosol] → adipoyl carnitine [extracellular space] | several | - | - | -
production of dodecanedioyl carnitine | L-Carnitine + dodecanedioylcoa ⇌ Coenzyme A + dodecanedioyl carnitine | peroxisome | - | CROT | 15060085, 20560540
transport of dodecanedioyl carnitine into cytosol | dodecanedioyl carnitine [peroxisome] ⇌ dodecanedioyl carnitine [cytosol] | several | - | SLC25A20 | -
excretion of C12DC | dodecanedioyl carnitine [cytosol] → dodecanedioyl carnitine [extracellular space] | several | - | - | -
formation of dodecanedioyl carnitine | L-Carnitine + dodecanedioylcoa ⇌ Coenzyme A + dodecanedioyl carnitine | cytosol | - | CPT1A or CPT1B or CPT1C | -
production of sebacoyl carnitine | L-Carnitine + sebacoylcoa ⇌ Coenzyme A + sebacoyl carnitine | peroxisome | - | CROT | 15060085, 20560540
production of suberyl carnitine | L-Carnitine + suberylcoa ⇌ Coenzyme A + suberyl carnitine | peroxisome | - | CROT | 15060085, 20560540
transport of suberyl carnitine into cytosol | suberyl carnitine [peroxisome] ⇌ suberyl carnitine [cytosol] | several | - | SLC25A20 | -
production of suberylcarnitine | L-Carnitine + suberylcoa ⇌ Coenzyme A + suberyl carnitine | cytosol | - | CPT1A or CPT1B or CPT1C | -
transport of suberyl carnitine into the extra cellular space | suberyl carnitine [cytosol] → suberyl carnitine [extracellular space] | several | - | - | 6959231
production of succinyl carnitine | L-Carnitine + Succinyl-CoA ⇌ Coenzyme A + succinyl carnitine | peroxisome | - | CROT | 15060085, 20560540
transport of succinyl carnitine into cytosol | succinyl carnitine [peroxisome] ⇌ succinyl carnitine [cytosol] | several | - | SLC25A20 | -
transport of succinyl carnitine into the extra cellular space | succinyl carnitine [cytosol] → succinyl carnitine [extracellular space] | several | - | - | -
succ-->C4DCc | L-Carnitine + Succinyl-CoA ⇌ Coenzyme A + succinyl carnitine | cytosol | - | CPT1A or CPT1B or CPT1C | 15060085
Malonyl-CoA Decarboxylase peroxisomal | proton + Malonyl-CoA → Acetyl-CoA + carbon dioxide | peroxisome | 4.1.1.9 | MLYCD | 12123667, 12955715
Octanoyl-CoA:L-carnitine O-octanoyltransferase EC:2.3.1.137 | Coenzyme A + L-Octanoylcarnitine → L-Carnitine + Octanoyl-CoA (n-C8:0CoA) | mitochondrion | 2.3.1.137 | CROT | 1735445, 1988962, 2355017, 6361812, 7892212
(5-Glutamyl)-peptide:amino-acid 5-glutamyltransferase Arachidonic acid metabolism EC:2.3.2.2 | Water + leukotriene C4(2-) ⇌ L-glutamate(1-) + Leukotriene D4 | cytosol | 2.3.2.2 | (GGT5 or GGT1 or GGTLC1 or GGT2P or LOC102724197 or GGT7 or GGT6) or ((GGT5 or GGT1 or GGTLC1 or GGT2P or LOC102724197 or GGT7 or GGT6) and GGTLC2) | 1968061
(S)-3-Hydroxyhexadecanoyl-CoA:NAD+ oxidoreductase Fatty acid elongation in mitochondria / Fatty acid metabolism EC:1.1.1.211 EC:1.1.1.35 | Nicotinamide adenine dinucleotide + (S)-3-Hydroxyhexadecanoyl-CoA → proton + Nicotinamide adenine dinucleotide - reduced + 3-oxopalmitoyl-CoA(4-) | mitochondrion | 1.1.1.35 | HADHA and EHHADH and HADH | 10231530, 10329704, 1550553, 1651711, 7150615, 8188243, 8687463, 9553139
myristoyl-CoA:acetylCoA C-myristoyltransferase Fatty acid elongation in mitochondria / Fatty acid metabolism EC:2.3.1.16 | Coenzyme A + 3-oxopalmitoyl-CoA(4-) → Acetyl-CoA + Tetradecanoyl-CoA (n-C14:0CoA) | mitochondrion | 2.3.1.16 | HADHB and (ACAA2 or ACAA1) | 10706581, 1121274, 1679347, 3194209, 6378901, 8241273
EC:6.2.1.3 | ATP + Coenzyme A + Hexadecenoate (n-C16:1) → AMP + Diphosphate + trans-Hexadec-2-enoyl-CoA | endoplasmic reticulum | 6.2.1.3 | ACSL4 or ACSL3 or ACSBG2 or SLC27A2 or ACSL1 or ACSL6 or ACSL5 | 8584017
EC:6.2.1.3 | ATP + 8 proton + Coenzyme A + stearidonic acid C18:4, n-3 → AMP + Diphosphate + Stearoyl-CoA (n-C18:0CoA) | endoplasmic reticulum | 6.2.1.3 | ACSL4 or ACSL3 or ACSBG2 or SLC27A2 or ACSL1 or ACSL6 or ACSL5 | 8584017
EC:6.2.1.3 | ATP + 8 proton + Coenzyme A + stearidonic acid C18:4, n-3 → AMP + Diphosphate + Stearoyl-CoA (n-C18:0CoA) | cytosol | 6.2.1.3 | ACSL4 or ACSL3 or ACSBG2 or SLC27A2 or ACSL1 or ACSL6 or ACSL5 | 8584017
EC:6.2.1.3 | ATP + Coenzyme A + octadecenoate (n-C18:1) → AMP + Diphosphate + Octadecenoyl-CoA (n-C18:1CoA) | endoplasmic reticulum | 6.2.1.3 | ACSL4 or ACSL3 or ACSBG2 or SLC27A2 or ACSL1 or ACSL6 or ACSL5 | 8584017
EC:6.2.1.3 | ATP + Coenzyme A + linoleate → AMP + Diphosphate + linoleic coenzyme A | endoplasmic reticulum | 6.2.1.3 | ACSL4 or ACSL3 or ACSBG2 or SLC27A2 or ACSL1 or ACSL6 or ACSL5 | 8584017
Palmitoyl-CoA:L-carnitine O-palmitoyltransferase Fatty acid metabolism EC:2.3.1.21 | L-Carnitine + linoleic coenzyme A → Coenzyme A + linoleic-Carnitine | endoplasmic reticulum | 2.3.1.21 | CPT1A and CPT2 | 1735445, 1988962, 2355017, 6361812, 7892212 Closed in the default model.
RE3161 | proton + Malonyl-CoA + linoleic coenzyme A → carbon dioxide + Coenzyme A + 3-oxoeicosa-cis,cis-11,14-dienoyl-CoA | endoplasmic reticulum | - | (ELOVL1) or (ELOVL6) or (ELOVL5) or (ELOVL2) | 10970790
RE3162 | proton + Nicotinamide adenine dinucleotide phosphate - reduced + 3-oxoeicosa-cis,cis-11,14-dienoyl-CoA ⇌ Nicotinamide adenine dinucleotide phosphate + (3S)-hydroxy-eicosa-cis,cis-11,14-dienoyl-CoA | endoplasmic reticulum | - | ELOVL1 | 10970790
RE3163 | (3S)-hydroxy-eicosa-cis,cis-11,14-dienoyl-CoA ⇌ Water + trans,cis,cis-2,11,14-eicosatrienoyl-CoA | endoplasmic reticulum | - | ELOVL1 | 10970790
RE3164 | proton + Nicotinamide adenine dinucleotide phosphate - reduced + trans,cis,cis-2,11,14-eicosatrienoyl-CoA ⇌ Nicotinamide adenine dinucleotide phosphate + cis,cis-11,14-eicosadienoyl-CoA | endoplasmic reticulum | - | ELOVL1 | 10970790
EC:6.2.1.3 | ATP + Coenzyme A + alpha-linolenate → AMP + Diphosphate + gamma-linolenoyl-CoA(4-) | endoplasmic reticulum | 6.2.1.3 | ACSL4 or ACSL3 or ACSBG2 or SLC27A2 or ACSL1 or ACSL6 or ACSL5 | 8584017
RE3103 | proton + Malonyl-CoA + gamma-linolenoyl-CoA(4-) → carbon dioxide + Coenzyme A + 3-oxo-dihomo-gama-linolenoyl-CoA | endoplasmic reticulum | - | (ELOVL1) or (ELOVL6) or (ELOVL5) or (ELOVL2) | 10970790
EC:6.2.1.3 | ATP + Coenzyme A + gamma-linolenate → AMP + Diphosphate + gamma-linolenoyl-CoA(4-) | endoplasmic reticulum | 6.2.1.3 | ACSL4 or ACSL3 or ACSBG2 or SLC27A2 or ACSL1 or ACSL6 or ACSL5 | 8584017
EC:6.2.1.3 | arachidonate + ATP + Coenzyme A → AMP + Diphosphate + arachidonoyl-CoA(4-) | endoplasmic reticulum | 6.2.1.3 | ACSL4 or ACSL3 or ACSBG2 or SLC27A2 or ACSL1 or ACSL6 or ACSL5 | 8584017
Palmitoyl-CoA:L-carnitine O-palmitoyltransferase Fatty acid metabolism EC:2.3.1.21 | L-Carnitine + arachidonoyl-CoA(4-) ⇌ Coenzyme A + C20:4 carnitine | endoplasmic reticulum | 2.3.1.21 | CPT1A and CPT2 | 1735445, 1988962, 2355017, 6361812, 7892212
RE3151 | proton + Malonyl-CoA + arachidonoyl-CoA(4-) → carbon dioxide + Coenzyme A + 3-oxo-docosa-7,10,13,16-all-cis-tetraenoyl-CoA | endoplasmic reticulum | - | (ELOVL1) or (ELOVL6) or (ELOVL5) or (ELOVL2) | 10970790
RE3152 | proton + Nicotinamide adenine dinucleotide phosphate - reduced + 3-oxo-docosa-7,10,13,16-all-cis-tetraenoyl-CoA ⇌ Nicotinamide adenine dinucleotide phosphate + 3(S)-hydroxy-docosa-7,10,13,16-all-cis-tetraenoyl-CoA | endoplasmic reticulum | - | ELOVL1 | 10970790
RE3153 | 3(S)-hydroxy-docosa-7,10,13,16-all-cis-tetraenoyl-CoA ⇌ Water + 2E,7Z,10Z,13Z,16Z-docosapentaenoyl-CoA | endoplasmic reticulum | - | ELOVL1 | 10970790
carnitine acetyltransferase  EC:2.3.1.7 | Coenzyme A + L-Oleoylcarnitine → L-Carnitine + Octadecenoyl-CoA (n-C18:1CoA) | mitochondrion | 2.3.1.7 | - | 1735445, 1988962, 2355017, 6361812, 7892212 Closed in the default model.
carnitine acetyltransferase  EC:2.3.1.7 | Coenzyme A + O-Propanoylcarnitine → Propanoyl-CoA + L-Carnitine | mitochondrion | 2.3.1.7 | - | 12133002, 4475632, 5810070
carnitine acetyltransferase  EC:2.3.1.7 | Coenzyme A + O-Butanoylcarnitine → Butanoyl-CoA + L-Carnitine | mitochondrion | 2.3.1.7 | - | 12133002, 4475632, 5810070 Closed in the default model.
EC:6.2.1.3 | ATP + Coenzyme A + Hexadecenoate (n-C16:1) ⇌ AMP + Diphosphate + palmitoleyl-CoA(4-) | endoplasmic reticulum | 6.2.1.3 | ACSL4 or ACSL3 or ACSBG2 or SLC27A2 or ACSL1 or ACSL6 or ACSL5 | 8584017
Palmitoyl-CoA:L-carnitine O-palmitoyltransferase Fatty acid metabolism EC:2.3.1.21 | L-Carnitine + palmitoleyl-CoA(4-) → Coenzyme A + palmitoleoyl-Carnitine | endoplasmic reticulum | 2.3.1.21 | CPT1A and CPT2 | 1735445, 1988962, 2355017, 6361812, 7892212 Closed in the default model.
RE0512 | Nicotinamide adenine dinucleotide + (3S)-3-hydroxylinoleoyl-CoA ⇌ proton + Nicotinamide adenine dinucleotide - reduced + 3-oxolinoleoyl-CoA | cytosol | 1.1.1.35 | - | 7846063
RE1514 | Coenzyme A + ATP + linoleate ⇌ AMP + Diphosphate + linoleic coenzyme A | peroxisome | 6.2.1.3 | (SLC27A2) or (ACSL4) or (ACSL3) or (ACSL1) or (ACSL5) or (ACSL6) | 10479480, 10675551, 11707336, 9784915
RE1516 | Flavin adenine dinucleotide oxidized + linoleic coenzyme A ⇌ Flavin adenine dinucleotide reduced + trans,cis,cis-2,9,12-octadecatrienoyl-CoA | peroxisome | 1.3.99.13 | (ACOX1) or (ACOX3) | 10407780, 11356167, 8973539
RE1523 | Water + trans,cis,cis-2,9,12-octadecatrienoyl-CoA ⇌ (3S)-3-hydroxylinoleoyl-CoA | peroxisome | 4.2.1.17 | EHHADH | 10407780, 7923814, 9568246, 9920399
RE0512 | Nicotinamide adenine dinucleotide + (3S)-3-hydroxylinoleoyl-CoA ⇌ proton + Nicotinamide adenine dinucleotide - reduced + 3-oxolinoleoyl-CoA | peroxisome | 1.1.1.35 | (HSD17B4) or (EHHADH) | 7846063
RE1525 | Nicotinamide adenine dinucleotide + (3S)-3-hydroxy-cis,cis-palmito-7,10-dienoyl-CoA ⇌ proton + Nicotinamide adenine dinucleotide - reduced + 3-oxo-cis,cis-7,10-hexadecadienoyl-CoA | cytosol | 1.1.1.35 | - | 10407780, 7775433
RE1526 | Nicotinamide adenine dinucleotide + 3(S)-hydroxy-5Z,8Z-tetradecadienoyl-CoA ⇌ proton + Nicotinamide adenine dinucleotide - reduced + 3-oxo-cis,cis-5,8-tetradecadienoyl-CoA | cytosol | 1.1.1.35 | - | 11451959
RE1527 | Nicotinamide adenine dinucleotide + (3S)-3-hydroxydodec-cis-6-enoyl-CoA ⇌ proton + Nicotinamide adenine dinucleotide - reduced + 3-oxolaur-6-cis-enoyl-CoA | cytosol | 1.1.1.35 | - | 11451959
RE2624 | 25(S)-trihydroxycoprostanoyl-CoA ⇌ 25(R)-trihydroxycoprostanoyl-CoA | mitochondrion | 5.1.99.4 | AMACR | 10709654, 11060344, 11864182
RE2624 | 25(S)-trihydroxycoprostanoyl-CoA ⇌ 25(R)-trihydroxycoprostanoyl-CoA | peroxisome | 5.1.99.4 | AMACR | 10709654, 11060344, 11864182
RE2908 | Nicotinamide adenine dinucleotide + (S)-3-hydroxypalmitoleoyl-CoA ⇌ proton + Nicotinamide adenine dinucleotide - reduced + 3-oxopalmitoleoyl-CoA | cytosol | 1.1.1.35 | - | 11427448, 7923814, 8319713, 9920399
RE2909 | Nicotinamide adenine dinucleotide + cis-(3S)-hydroxytetradec-7-enoyl-CoA ⇌ proton + Nicotinamide adenine dinucleotide - reduced + 3-oxomyrist-7-enoyl-CoA | cytosol | 1.1.1.35 | - | 11427448, 7923814, 8319713, 9920399
RE2910 | Nicotinamide adenine dinucleotide + 3(S)-3-hydroxydodecen-(5Z)-oyl-CoA ⇌ proton + Nicotinamide adenine dinucleotide - reduced + 3-oxolaur-cis-5-enoyl-CoA | cytosol | 1.1.1.35 | - | 11427448
RE2912 | Coenzyme A + ATP + Hexadecenoate (n-C16:1) ⇌ AMP + Diphosphate + palmitoleyl-CoA(4-) | peroxisome | 6.2.1.3 | (SLC27A2) or (ACSL4) or (ACSL3) or (ACSL1) or (ACSL5) or (ACSL6) | 10479480, 9784915
RE2913 | Flavin adenine dinucleotide oxidized + palmitoleyl-CoA(4-) ⇌ Flavin adenine dinucleotide reduced + trans,cis-hexadeca-2,9-dienoyl-CoA | peroxisome | 1.3.99.3 | (ACOX1) or (ACOX3) | 1047780, 11135616, 8973539
RE2919 | Water + trans,cis-hexadeca-2,9-dienoyl-CoA ⇌ (S)-3-hydroxypalmitoleoyl-CoA | peroxisome | 4.2.1.17 | EHHADH | 10407780, 7923814, 9568246, 9920399
RE2908 | Nicotinamide adenine dinucleotide + (S)-3-hydroxypalmitoleoyl-CoA ⇌ proton + Nicotinamide adenine dinucleotide - reduced + 3-oxopalmitoleoyl-CoA | peroxisome | 1.1.1.35 | (HSD17B4) or (EHHADH) | 11427448, 7923814, 8319713, 9920399
RE2921 | Water + trans,cis-dodeca-2,5-dienoyl-CoA ⇌ 3(S)-3-hydroxydodecen-(5Z)-oyl-CoA | mitochondrion | 4.2.1.17 | (ECHS1) or (HADHA) or (EHHADH) or (HADHB) | 10407780, 7923814, 9568246, 9920399
RE2910 | Nicotinamide adenine dinucleotide + 3(S)-3-hydroxydodecen-(5Z)-oyl-CoA ⇌ proton + Nicotinamide adenine dinucleotide - reduced + 3-oxolaur-cis-5-enoyl-CoA | mitochondrion | 1.1.1.35 | (HADHA) or (HSD17B4) or (EHHADH) or (HADH) or (HSD17B10) or (HADHB) | 11427448
RE2921 | Water + trans,cis-dodeca-2,5-dienoyl-CoA ⇌ 3(S)-3-hydroxydodecen-(5Z)-oyl-CoA | peroxisome | 4.2.1.17 | EHHADH | 10407780, 7923814, 9568246, 9920399
RE2910 | Nicotinamide adenine dinucleotide + 3(S)-3-hydroxydodecen-(5Z)-oyl-CoA ⇌ proton + Nicotinamide adenine dinucleotide - reduced + 3-oxolaur-cis-5-enoyl-CoA | peroxisome | 1.1.1.35 | (HSD17B4) or (EHHADH) | 11427448
RE2986 | Water + trans-2-cis,cis,cis-8,11,14-eicosatetraenoyl-CoA ⇌ 3(S)-hydroxy-dihomo-gama-linolenoyl-CoA | peroxisome | 4.2.1.17 | EHHADH | 10407780, 10970790, 7775433
RE2987 | Nicotinamide adenine dinucleotide + 3(S)-hydroxy-dihomo-gama-linolenoyl-CoA ⇌ proton + Nicotinamide adenine dinucleotide - reduced + 3-oxo-dihomo-gama-linolenoyl-CoA | peroxisome | 1.1.1.35 | (HSD17B4) or (EHHADH) | 10407780, 10970790, 7775433
RE3004 | Water + trans-2-cis-8-tetradecadienoyl-CoA ⇌ (3S)-3-hydroxy-cis-8-tetradecenoyl-CoA | mitochondrion | 4.2.1.17 | (ECHS1) or (HADHA) or (EHHADH) or (HADHB) | 10407780, 7775433
RE3005 | Nicotinamide adenine dinucleotide + (3S)-3-hydroxy-cis-8-tetradecenoyl-CoA ⇌ proton + Nicotinamide adenine dinucleotide - reduced + 3-oxo-cis-8-tetradecenoyl-CoA | mitochondrion | 1.1.1.35 | (HSD17B4) or (EHHADH) or (HADH) or (HSD17B10) | 10407780, 7775433
RE3075 | ATP + Coenzyme A + (3S,7R,11R)-phytanate ⇌ AMP + Diphosphate + 3(S)-phytanoyl-CoA | cytosol | 6.2.1.24 | - | 11356164
RE3075 | Coenzyme A + ATP + (3S,7R,11R)-phytanate ⇌ AMP + Diphosphate + 3(S)-phytanoyl-CoA | peroxisome | 6.2.1.24 | SLC27A2 | 11356164
RE3066 | O2 + 2-Oxoglutarate + 3(S)-phytanoyl-CoA → carbon dioxide + Succinate + 3(S)-2-hydroxyphytanoyl-CoA | peroxisome | 1.14.11.18 | PHYH | 8954107
RE3072 | 3(S)-2-hydroxyphytanoyl-CoA ⇌ formyl-CoA(4-) + Pristanal c | peroxisome | - | HACL1 | 10468558
RE3073 | Nicotinamide adenine dinucleotide + Water + Pristanal c ⇌ 2 proton + Nicotinamide adenine dinucleotide - reduced + (2R,6S,10S)-pristanate | peroxisome | 1.2.1.48 | - | 11356164, 9662422
RE3074 | Coenzyme A + ATP + (2R,6S,10S)-pristanate ⇌ AMP + Diphosphate + (2S)-pristanoyl-CoA | peroxisome | 6.2.1.3 | (SLC27A2) or (ACSL4) or (ACSL3) or (ACSL1) or (ACSL5) or (ACSL6) | 11060359, 11356164
RE2759 | (2S)-pristanoyl-CoA ⇌ (2R)-pristanoyl-CoA | peroxisome | 5.1.99.4 | AMACR | 11060344, 11060359
RE3079 | Coenzyme A + ATP + (2R,6S,10S)-pristanate ⇌ AMP + Diphosphate + (2R)-pristanoyl-CoA | peroxisome | - | SLC27A2 | 11356164
RE3086 | O2 + (2S)-pristanoyl-CoA → Hydrogen peroxide + trans-2,3-dehydropristanoyl-CoA | peroxisome | 1.3.3.6 | (ACOX3) or (ACOX2) or (ACOX1) | 11356164, 9271077
RE3081 | Water + trans-2,3-dehydropristanoyl-CoA ⇌ 3(R)-hydroxy-pristanoyl-CoA | peroxisome | 4.2.1.17 | EHHADH | 11060359
RE3082 | Nicotinamide adenine dinucleotide + 3(R)-hydroxy-pristanoyl-CoA ⇌ proton + Nicotinamide adenine dinucleotide - reduced + 3-oxopristanoyl-CoA(4-) | peroxisome | 1.1.1.35 | (HSD17B4) or (EHHADH) | 11060359
RE3076 | Nicotinamide adenine dinucleotide + Water + Pristanal c ⇌ 2 proton + Nicotinamide adenine dinucleotide - reduced + pristanate | peroxisome | 1.2.1.48 | - | 11356164, 9662422
transport of succinate by diffusion | Succinate [peroxisome] ⇌ Succinate [cytosol] | several | - | - | -
activation of succinate | ATP + Coenzyme A + Succinate → AMP + Diphosphate + Succinyl-CoA | cytosol | - | - | -
RE3079 | ATP + Coenzyme A + (2R,6S,10S)-pristanate ⇌ AMP + Diphosphate + (2R)-pristanoyl-CoA | cytosol | - | - | 11356164
RE3084 | O2 + 4,8,12-trimethyltridecanoyl-CoA(4-) → Hydrogen peroxide + (4R,8R,12R)-trimethyl-2E-tridecenoyl-CoA | peroxisome | 1.3.3.6 | (ACOX3) or (ACOX2) or (ACOX1) | 11356164, 9271077
RE3087 | Water + (4R,8R,12R)-trimethyl-2E-tridecenoyl-CoA ⇌ 3(R)-hydroxy-(4R,8R,12R)-trimethyl-tridecanoyl-CoA | peroxisome | 4.2.1.17 | EHHADH | 11060359
RE3088 | Nicotinamide adenine dinucleotide + 3(R)-hydroxy-(4R,8R,12R)-trimethyl-tridecanoyl-CoA ⇌ proton + Nicotinamide adenine dinucleotide - reduced + 3-oxo-(4R,8R,12R)-trimethyl-tridecanoyl-CoA | peroxisome | 1.1.1.35 | (HSD17B4) or (EHHADH) | 11060359
RE3089 | O2 + (2S,6R,10R)-trimethyl-hendecanoyl-CoA → Hydrogen peroxide + (2S,6R,10R)-trimethyl-2E-hendecenoyl-CoA | peroxisome | 1.3.3.6 | (ACOX3) or (ACOX2) or (ACOX1) | 11356164, 9271077
RE3092 | Water + (2S,6R,10R)-trimethyl-2E-hendecenoyl-CoA ⇌ 3(R)-hydroxy-(2S,6R,10)-trimethyl-hendecanoyl-CoA | peroxisome | 4.2.1.17 | EHHADH | 11060359
RE3093 | Nicotinamide adenine dinucleotide + 3(R)-hydroxy-(2S,6R,10)-trimethyl-hendecanoyl-CoA ⇌ proton + Nicotinamide adenine dinucleotide - reduced + 3-oxo-(2S,6R,10R)-trimethyl-hendecanoyl-CoA | peroxisome | 1.1.1.35 | (HSD17B4) or (EHHADH) | 11060359
RE3090 | Coenzyme A + 3-oxo-(2S,6R,10R)-trimethyl-hendecanoyl-CoA ⇌ Propanoyl-CoA + 4(R),8-dimethyl-nonanoyl-CoA | peroxisome | 2.3.1.154 | ACAA1 | 11060359
RE3104 | proton + Nicotinamide adenine dinucleotide phosphate - reduced + trans-2-cis,cis,cis-8,11,14-eicosatetraenoyl-CoA ⇌ Nicotinamide adenine dinucleotide phosphate + dihomo-gamma-linolenyl coenzyme A | endoplasmic reticulum | - | ELOVL1 | 10970790
RE3165 | proton + Malonyl-CoA + dihomo-gamma-linolenyl coenzyme A → carbon dioxide + Coenzyme A + 3-oxo-docosa-cis,cis,cis-10,13,16-trienoyl-CoA | endoplasmic reticulum | - | (ELOVL1) or (ELOVL6) or (ELOVL5) or (ELOVL2) | 10970790
RE3166 | proton + Nicotinamide adenine dinucleotide phosphate - reduced + 3-oxo-docosa-cis,cis,cis-10,13,16-trienoyl-CoA ⇌ Nicotinamide adenine dinucleotide phosphate + 3(S)-hydroxy-10,13,16-all-cis-docosatrienoyl-CoA | endoplasmic reticulum | - | ELOVL1 | 10970790
RE3167 | 3(S)-hydroxy-10,13,16-all-cis-docosatrienoyl-CoA ⇌ Water + trans,cis,cis,cis-2,10,13,16-docosatetraenoyl-CoA | endoplasmic reticulum | - | ELOVL1 | 10970790
RE3168 | proton + Nicotinamide adenine dinucleotide phosphate - reduced + trans,cis,cis,cis-2,10,13,16-docosatetraenoyl-CoA ⇌ Nicotinamide adenine dinucleotide phosphate + cis,cis,cis-10,13,16-docosatrienoyl-CoA | endoplasmic reticulum | - | ELOVL1 | 10970790
RE3110 | proton + Malonyl-CoA + stearidonoyl-CoA → carbon dioxide + Coenzyme A + 3-keto-eicosa-8,11,14,17-all-cis-tetraenoyl-CoA | endoplasmic reticulum | - | (ELOVL1) or (ELOVL6) or (ELOVL5) or (ELOVL2) | 10970790
RE3112 | proton + Nicotinamide adenine dinucleotide phosphate - reduced + 3-keto-eicosa-8,11,14,17-all-cis-tetraenoyl-CoA ⇌ Nicotinamide adenine dinucleotide phosphate + 3(S)-hydroxy-all-cis-8,11,14,17-eicosatetraenoyl-CoA | endoplasmic reticulum | - | ELOVL1 | 10970790
RE3113 | 3(S)-hydroxy-all-cis-8,11,14,17-eicosatetraenoyl-CoA ⇌ Water + eicosa-2E,8Z,11Z,14Z,17Z-pentaenoyl-CoA | endoplasmic reticulum | - | ELOVL1 | 10970790
RE3106 | proton + Nicotinamide adenine dinucleotide phosphate - reduced + eicosa-2E,8Z,11Z,14Z,17Z-pentaenoyl-CoA ⇌ Nicotinamide adenine dinucleotide phosphate + (8Z,11Z,14Z,17Z)-eicosatetraenoyl-CoA | endoplasmic reticulum | - | ELOVL1 | 10970790

Subsystem: Fatty acid oxidation